MNXR107661: ADPmannose diphosphatase

Reaction: ADP-alpha-D-mannose + H2O = alpha-D-mannose 1-phosphate + 4 H(+) + AMP
Mass and charge balanced.
EC numbers: 3.6.1.21 (ADP-sugar diphosphatase)

The same reaction in each source database:
- BiGG ADPMAN (ADPmannose diphosphatase): AMP C10H12N5O7P + 2 H+ + D-Mannose 1-phosphate = H2O H2O + Adenosine-5'-Diphosphate-D-Mannose
- KEGG R02677 (ADPmannose sugarphosphohydrolase): ADP-mannose + H2O <=> AMP + D-Mannose 1-phosphate
- ModelSEED rxn01936 (ADPmannose sugarphosphohydrolase; R02677): H2O + ADP-mannose = AMP + 2 H+ + D-Mannose1-phosphate
